delta-aminolevulinic acid methyl ester
organism not stated, Comparative Toxicogenomics Database, MeSH C114767

Effects on cell and tissue processes:
- delta-aminolevulinic acid methyl ester analog results in increased apoptotic process (PMID 11461090)
